(2R,3S)-beta-methylmalyl-CoA (cpd25679) in ModelSEED biochemistry

formula C26H37N7O20P3S, charge -5, mass 897.0; SMILES C[C@@H](C(=O)SCCNC(=O)CCNC(=O)[C@H](O)C(C)(C)COP(=O)([O-])OP(=O)([O-])OC[C@H]1O[C@@H](n2cnc3c(N)ncnc32)[C@H](O)[C@@H]1OP(=O)([O-])[O-])[C@H](O)C(=O)[O-]; InChIKey OTENCPQKSBPYCM-GQCNFOOOSA-I

Synonyms: erythro-beta-methylmalyl-CoA

MetaCyc CPD-9409

Formed in:
- H2O + Mesaconyl-CoA <=> (2R,3S)-beta-methylmalyl-CoA (rxn25270, EC 4.2.1.148)
Consumed in:
- (2R,3S)-beta-methylmalyl-CoA <=> Glyoxalate + Propionyl-CoA (rxn25271)